MNXR182133: alcohol:quinone oxidoreductase

Reaction: ubiquinol-9 + acetaldehyde = ethanol + ubiquinone-9
Mass and charge balanced.
EC numbers: 1.1.5.5 (alcohol dehydrogenase (quinone))

The same reaction in each source database:
- ModelSEED rxn37035 (alcohol:quinone oxidoreductase; RXN-11039.c.metaexp.CPD-9957_UBIQUINONE-9; alcohol dehydrogenase (quinone); associated quinohaemoprotein alcohol dehydrogenase; type III ADH): Ethanol + Ubiquinone-9 = Acetaldehyde + ubiquinol(9)
